Organism: Ehrlichia chaffeensis (strain ATCC CRL-10679 / Arkansas)

Member: Triosephosphate isomerase, gene tpiA (ECH_0646), UniProt Q2GGH7, EC 5.3.1.1
  D-glyceraldehyde 3-phosphate = dihydroxyacetone phosphate [RHEA:18585]
  Location: Cytoplasm
  Function: Involved in the gluconeogenesis. Catalyzes stereospecifically the conversion of dihydroxyacetone phosphate (DHAP) to D-glyceraldehyde-3-phosphate (G3P).
  Evidence for the pathway: by sequence model

Pathway: gluconeogenesis (carbohydrate biosynthesis) in Ehrlichia chaffeensis (strain ATCC CRL-10679 / Arkansas).
